Curated lipid reactions of one Rattus norvegicus enzyme (SwissLipids):

1. 4,8-dimethylnonanoyl-CoA + H2O => CoA + H+ + 4,8-dimethylnonanoate (RHEA:40224)
2. H2O + choloyl-CoA => cholate + H+ + CoA (RHEA:14542)
3. H2O + dodecanoyl-CoA => CoA + H+ + dodecanoate (RHEA:30136)
4. H2O + decanoyl-CoA => decanoate + H+ + CoA (RHEA:40060)
5. octanoyl-CoA + H2O => H+ + CoA + octanoate (RHEA:30144)
6. hexanoyl-CoA + H2O => CoA + hexanoate + H+ (RHEA:40116)
7. butanoyl-CoA + H2O => CoA + H+ + butyrate (RHEA:40112)
8. H2O + acetyl-CoA => acetate + H+ + CoA (RHEA:20290)
9. 2,6-dimethylheptanoyl-CoA + H2O => 2,6-dimethylheptanoate + CoA + H(+) (RHEA:59953)

This is Acot8 (Acyl-coenzyme A thioesterase 8, Q8VHK0), Rattus norvegicus.